osimertinib
Rattus norvegicus, Comparative Toxicogenomics Database, MeSH C000596361

Osimertinib results in increased expression of protein:
- Atp5f1b, Atp5me, Atp5pf, Atp5po, Atp6v0a1, Atp6v0a2, Atp6v0c, Atp6v0d1, Atp6v1a, Atp6v1c1, Atp6v1h, mt-Atp8, mt-Co3, Cox4i1, Cox5a, Cox6a2, mt-Nd1, mt-Nd4, Ndufa10, Ndufa7, Ndufb11, Ndufb5, Ndufb8, Ppa2, Ptgs2, Tcirg1, Uqcrfs1, Uqcrq (PMID 38734218)

Osimertinib results in increased expression of mRNA:
- Atp5po, Atp6ap1, Atp6v0a1, Atp6v0b, Atp6v0c, Atp6v0d2, Atp6v1a, Atp6v1b2, Atp6v1c1, Atp6v1d, Atp6v1e1, Atp6v1f, Atp6v1g1, mt-Co1, Cox4i1, Cox6a1, Cox6c, Cox7a2, Cox8a, Cox8b, mt-Nd5, mt-Nd6, Ndufs5, Tcirg1 (PMID 38734218)

Osimertinib results in decreased expression of mRNA:
- Atp12a, Atp5f1a, mt-Atp6, mt-Atp8, Cox4i2, Ndufs1, Uqcrc2 (PMID 38734218)

Osimertinib results in increased secretion of protein:
- Tnni3 (PMID 38734218)

Effects on cell and tissue processes:
- osimertinib results in increased activation of cysteine-type endopeptidase activity involved in apoptotic process, in Hepatocytes, Cells, Cultured (PMID 29655783)
- osimertinib results in decreased ATP biosynthetic process, in Hepatocytes, Cells, Cultured (PMID 29655783)
- osimertinib affects ATP metabolic process, in Heart Ventricles, Muscle Cells, Cells, Cultured (PMID 38734218)
- [osimertinib affects ATP metabolic process] which results in decreased abundance of Adenosine Triphosphate, in Heart Ventricles, Muscle Cells, Cells, Cultured (PMID 38734218)
- osimertinib results in decreased cellular metabolic process, in Heart Ventricles, Muscle Cells, Cells, Cultured (PMID 38734218)
- osimertinib results in decreased proton-transporting ATPase activity, rotational mechanism, in Heart Ventricles, Muscle Cells, Cells, Cultured (PMID 38734218)
